Network: Sialyl lewis a antigen biosynthesis
KEGG network element N01661, Homo sapiens
Type: Reference

Definition
Lc4Cer -- ST3GAL3/4 -> sLc4Cer -- FUT3*Le -> SLea

Steps
Step 1: Lc4Cer is converted or moved to sLc4Cer (3'-isoLM1) by ST3GAL3/4 (ST3GAL3, ST3GAL4).
Step 2: sLc4Cer is converted or moved to SLea (Fuc-3'-isoLM1) by FUT3*Le (FUT3*).

Variants
- 2525v1 (FUT3*Le)  FUT3 Le allele

Metabolites
- Lc4Cer (G00037)
- 3'-isoLM1 (G00047)
- Fuc-3'-isoLM1 (G00048)

Genes
- ST3GAL3; ST3 beta-galactoside alpha-2,3-sialyltransferase 3 (GeneID 6487)
- ST3GAL4; ST3 beta-galactoside alpha-2,3-sialyltransferase 4 (GeneID 6484)
- FUT3; fucosyltransferase 3 (Lewis blood group) (GeneID 2525)

Network maps
- Blood group carbohydrate antigen biosynthesis (nt06035)

Pathways
- Glycosphingolipid biosynthesis - lacto and neolacto series (hsa00601)
